# Module M56.14: D-ribose transport

Organism: Escherichia coli str. K-12 substr. MG1655
Source: Abasy Atlas
Method: natural decomposition of the regulatory network into locally independent modules

Genes:
- araA: L-arabinose isomerase monomer
- araB: L-ribulokinase monomer
- araC: AraC
- araD: L-ribulose 5-phosphate 4-epimerase monomer
- araE: arabinose:H+ symporter
- araF: arabinose ABC transporter - periplasmic binding protein
- araG: arabinose ABC transporter -  ATP binding subunit
- araH: arabinose ABC transporter - membrane subunit
- araJ: putative transport protein
- xylA: XylA
- xylB: xylulokinase
- xylE: xylose:H+ symporter
- xylF: xylose ABC transporter - periplasmic binding protein
- xylG: xylose ABC transporter - ATP binding subunit
- xylH: xylose ABC transporter - membrane subunit
- xylR: XylR transcriptional activator
- ygeA: predicted racemase

Enriched processes: D-ribose transport (GO:0015752, q = 1.4e-05); D-xylose transport (GO:0015753, q = 2.0e-07); arabinose catabolic process (GO:0019568, q = 1.4e-05); L-arabinose catabolic process to xylulose 5-phosphate (GO:0019569, q = 1.4e-05); D-xylose catabolic process (GO:0042843, q = 9.3e-04); L-arabinose transport (GO:0042882, q = 1.4e-05); carbohydrate phosphorylation (GO:0046835, q = 3.5e-02)
